Kyanoviridae DNA primase/helicase
KEGG ortholog K26891

Functional classification:
- KEGG Orthology (KO) > Not Included in Pathway or Brite > Unclassified: genetic information processing > Viral proteins
